# N-succinylornithine carbamoyltransferase (gene ARGF', UniProt Q8A1E9, HMDBP12456); also called N-succinyl-L-ornithine transcarbamylase, SOTCase

Organism: Bacteroides thetaiotaomicron VPI-5482
EC: 2.1.3.11
Specific function: Catalyzes the transfer of the carbamoyl group from carbamoyl phosphate to the delta-amino group of N(2)-succinyl-L-ornithine to produce N(2)-succinyl-L-citrulline. Is essential for arginine biosynthesis. Has no activity with either L-ornithine or L-aspartate as substrate. Has also no detectable AOTCase activity, being unable to convert N(2)-acetyl-L-ornithine to N(2)-acetyl-L-citrulline.
Domains: OTCace (PF00185), OTCace_N (PF02729)

## Associated metabolites
Carbamoyl

## Pathways
L-arginine biosynthesis

## Gene Ontology
Biological process: arginine biosynthetic process via ornithine; citrulline biosynthetic process
Molecular function: amino acid binding; ornithine carbamoyltransferase activity

## References
PMID 12663928